Organism: Escherichia coli K-12
EC: 1.1.1.-

Function
Involved in 3-hydroxyacyl-CoA dehydrogenase activity. (S)-3-hydroxybutanoyl-CoA + NADP(+) = 3- acetoacetyl-CoA + NADPH.

Reactions catalysed
3-Hydroxyadipyl-CoA + NAD => NADH + Hydrogen Ion + 3-Oxoadipyl-CoA

Enzyme or complex: 3-hydroxyadipyl-CoA dehydrogenase (NAD+) (Probable 3-hydroxybutyryl-CoA dehydrogenase, paaH, UniProt P76083)